Reaction: 3-hydroxy-(7Z,10Z)-tetradecadienoyl-CoA = (2E,7Z,10Z)-tetradecatrienoyl-CoA + H2O
Not balanced or not checked.

The same reaction in each source database:
- BiGG: 3-hydroxy-(7Z,10Z)-tetradecadienoyl-CoA = H2O H2O + (2E,7Z,10Z)-tetradecatrienoyl-CoA

Names: Enoyl-CoA hydratase (14:3(2E,7Z,10Z))

Source identifiers: BiGG ECH143_2E7Z10Z_m
MetaNetX MNXR156059
